TPI1
Organism: Homo sapiens
Identifier: P60174
Protein name: Triosephosphate isomerase

Regulation collected from pathway and interaction resources:
CASP1 (Caspase-1) inhibits TPI1 [SPIKE; PMID 17959595]
SP1 (Transcription factor Sp1) induces transcription of TPI1 [DoRothEA-A, PAZAR, RegNetwork, TFactS, TRED, TRRD, DoRothEA confidence A; PMID 12760745]
hsa-miR-15a-5p targets the mRNA of TPI1 [miRecords; PMID 18362358]
hsa-miR-16 targets the mRNA of TPI1 [miRecords; PMID 18362358]
Binding partners, no direction known: CCL11 [HPRD, SPIKE; PMID 16169070]; CFL1 [HPRD, SPIKE; PMID 12359716, 16713569]; DDX24 [HPRD, SPIKE; PMID 16169070]; LIPT1 [HPRD, SPIKE; PMID 16169070]; SETDB1 [HPRD, SPIKE; PMID 16169070]; TPI1 [HINT, HPRD; PMID 16511037, 18562316, 25463631, 29571745, 29678765, 31075491, 32585311, 35315486, 8061610, 8609635]

Intercellular roles and location: ecm, extracellular, intracellular